Organism: Lactobacillus plantarum WCFS1
Source: RegPrecise 3
Regulator type: Transcription factor
Regulation mode: activator
Size: 5 genes in 2 operons
Method: comparative genomics reconstruction; positions are relative to the first gene's start codon

Regulated operons:
- nplT. Site: TAATGTAATCGTTTACATAA at -34 (score 5.8). Genes: nplT (lp_2757): Neopullulanase (EC 3.2.1.135).
- malX-malC-malD-malA. Site: TTCTGTTAACGTTAACATTA at -103 (score 6.3). Genes: malX (lp_0175): Maltose/maltodextrin ABC transporter, substrate-binding protein; malC (lp_0176): Maltose/maltodextrin ABC transporter, permease protein 1; malD (lp_0177): Maltose/maltodextrin ABC transporter, permease protein 2; malA (lp_0178): Maltodextrose utilization protein MalA.

Regulon: MdxR regulon
Biological process: Maltose utilization; Maltodextrin utilization
Effector: Maltose
Regulator family: LacI
Regulator locus tag: lp_0173
Regulog: MdxR - Lactobacillaceae
